# ZNF620
Organism: Homo sapiens
Identifier: Q6ZNG0
Protein name: Zinc finger protein 620

Regulation collected from pathway and interaction resources:
1. AR (Androgen receptor) regulates transcription of ZNF620 [HTRIdb; PMID 20610535]
2. Transcription factors without a cited paper, each regulates transcription of ZNF620: STAT2 [HOCOMOCO, KEGG, DoRothEA confidence C]
3. Binding partners, no direction known: TRIM28 [HINT, IntAct; PMID 33961781, 35271311, 34819669]

Intercellular roles and location: intracellular